Phosphatidylcholine Biosynthesis PC(9D5/9D3) (SMP0030280, PW031162)

Organism: Homo sapiens
Category: Metabolite Pathway / Metabolic

Summary
Phosphatidylcholines (PC) are a class of phospholipids that incorporate a phosphocholine headgroup into a diacylglycerol backbone. They are the most abundant phospholipid in eukaryotic cell membranes and has both structural and signalling roles. In eukaryotes, there exist two phosphatidylcholine biosynthesis pathways: the Kennedy pathway and the methylation pathway. The Kennedy pathway begins with the direct phosphorylation of free choline into phosphocholine followed by conversion into CDP-choline and subsequently phosphatidylcholine. It is the major synthesis route in animals. The methylation pathway involves the 3 successive methylations of phosphatidylethanolamine to form phosphatidylcholine. The first reaction of the Kennedy pathway involves the cytosol-localized enzyme choline/ethanolamine kinase catalyzing the conversion of choline into phosphocholine. Second, choline-phosphate cytidylyltransferase, localized to the endoplasmic reticulum membrane, catalyzes the conversion of phosphocholine to CDP-choline. Last, choline/ethanolaminephosphotransferase catalyzes phosphatidylcholine biosynthesis from CDP-choline. It requires either magnesium or manganese ions as cofactors. A parallel Kennedy pathway forms phosphatidylethanolamine from ethanolamine - the only difference being a different enzyme, ethanolamine-phosphate cytidylyltransferase, catalyzing the second step. Phosphatidylethanolamine is also synthesized from phosphatidylserine in the mitochondrial membrane by phosphatidylserine decarboxylase. Phosphatidylethanolamine funnels into the methylation pathway in which phosphatidylethanolamine N-methyltransferase (PEMT) then catalyzes three sequential N-methylation steps to convert phosphatidylethanolamine to phosphatidylcholine. PEMT uses S-adenosyl-L-methionine as a methyl donor.

Proteins
Phosphatidylethanolamine N-methyltransferase (PEMT, Q9UBM1); Phosphatidylserine decarboxylase proenzyme (PISD, Q9UG56); Ethanolamine-phosphate cytidylyltransferase (PCYT2, Q99447); Choline/ethanolaminephosphotransferase 1 (CEPT1, Q9Y6K0); Choline kinase alpha (CHKA, P35790); Choline-phosphate cytidylyltransferase A (PCYT1A, P49585)

Metabolites
Adenosine diphosphate; Adenosine triphosphate; CDP-Choline; CDP-Ethanolamine; Carbon dioxide; Choline; Cytidine monophosphate; Cytidine triphosphate; DG(9D5/9D3/0:0); Ethanolamine; Hydrogen Ion; O-Phosphoethanolamine; PC(9D5/9D3); PE(9D5/9D3); PE-NMe(9D5/9D3); PE-NMe2(9D5/9D3); PS(9D5/9D3); Phosphorylcholine; Pyrophosphate; S-Adenosylhomocysteine; S-Adenosylmethionine

Steps
1. PS(9D5/9D3) => PE(9D5/9D3) + Carbon dioxide; enzyme: Phosphatidylserine decarboxylase proenzyme (PISD)
2. PE(9D5/9D3) + S-Adenosylmethionine => S-Adenosylhomocysteine + PE-NMe(9D5/9D3); enzyme: Phosphatidylethanolamine N-methyltransferase (PEMT)
3. PE-NMe(9D5/9D3) + S-Adenosylmethionine => PE-NMe2(9D5/9D3) + S-Adenosylhomocysteine; enzyme: Phosphatidylethanolamine N-methyltransferase (PEMT); EC 2.1.1.71
4. PE-NMe2(9D5/9D3) + S-Adenosylmethionine => S-Adenosylhomocysteine + PC(9D5/9D3); enzyme: Phosphatidylethanolamine N-methyltransferase (PEMT); EC 2.1.1.71
5. Ethanolamine + Adenosine triphosphate => Adenosine diphosphate + Hydrogen Ion + O-Phosphoethanolamine; enzyme: Choline kinase alpha (CHKA); EC 2.7.1.82
6. Cytidine triphosphate + O-Phosphoethanolamine => CDP-Ethanolamine + Pyrophosphate; enzyme: Ethanolamine-phosphate cytidylyltransferase (PCYT2); EC 2.7.7.14
7. CDP-Ethanolamine + DG(9D5/9D3/0:0) => Cytidine monophosphate + PE(9D5/9D3); enzyme: Choline/ethanolaminephosphotransferase 1 (CEPT1)
8. Choline + Adenosine triphosphate => Adenosine diphosphate + Phosphorylcholine; enzyme: Choline kinase alpha (CHKA)
9. Cytidine triphosphate + Phosphorylcholine => CDP-Choline + Pyrophosphate; enzyme: Choline-phosphate cytidylyltransferase A (PCYT1A); EC 2.7.7.15
10. DG(9D5/9D3/0:0) + CDP-Choline => Cytidine monophosphate + PC(9D5/9D3) + Hydrogen Ion; enzyme: Choline/ethanolaminephosphotransferase 1 (CEPT1)

References
PMID 19915674, PMID 22791820, PMID 10893425, PMID 24387990, PMID 24387991, PMID 7918629, PMID 9083101, PMID 14702039